Organism: Mus musculus
Assembly: Heterononadecamer

Components:
1. Taf4b (Transcription initiation factor TFIID subunit 4B, UniProt G5E8Z2), 2 copies
2. Tbp (TATA-box-binding protein, UniProt P29037), 1 copy
3. Taf13 (Transcription initiation factor TFIID subunit 13, UniProt P61216), 1 copy
4. Taf3 (Transcription initiation factor TFIID subunit 3, UniProt Q5HZG4), 1 copy
5. Taf6 (Transcription initiation factor TFIID subunit 6, UniProt Q62311), 2 copies
6. Taf1 (Transcription initiation factor TFIID subunit 1, UniProt Q80UV9), 1 copy
7. Taf5 (Transcription initiation factor TFIID subunit 5, UniProt Q8C092), 2 copies
8. Taf2 (Transcription initiation factor TFIID subunit 2, UniProt Q8C176), 1 copy
9. Taf10 (Transcription initiation factor TFIID subunit 10, UniProt Q8K0H5), 1 copy
10. Taf12 (Transcription initiation factor TFIID subunit 12, UniProt Q8VE65), 2 copies
11. Taf9 (Transcription initiation factor TFIID subunit 9, UniProt Q8VI33), 2 copies
12. Taf11 (Transcription initiation factor TFIID subunit 11, UniProt Q99JX1), 1 copy
13. Taf8 (Transcription initiation factor TFIID subunit 8, UniProt Q9EQH4), 1 copy
14. Taf7 (Transcription initiation factor TFIID subunit 7, UniProt Q9R1C0), 1 copy

EC: 2.3.1.48, 2.7.11.1
Evidence: biological system reconstruction evidence based on inference from background scientific knowledge used in manual assertion (ECO:0005547)
References: PMID 19308322

Complex: General transcription factor complex TFIID, Taf4b variant
Complex Portal accession: CPX-959
Also called: Transcription factor complex IID, variant Taf4b

General transcription factor complex primarily found in spermatocytes that acts as the primary core promoter recognition factor in the initiation of RNA polymerase II (Pol II)-dependent transcription. The TBP subunit of TFIID recognizes and binds to the TATA box (if present), while Taf1 and Taf2 interact with the Initiator element (Inr), and Taf1 and the Taf6-Taf9 module recognizes the downstream core promoter element (DPE). Other core promoter elements, such as the motif ten element (MTE), may also be involved. Binding of the general transcription factor complex TFIIA (CPX-743) enhances binding of TFIID to the core promoter and nucleates pre-initiation complex (PIC) assembly. Following recruitment of TFIIA to TFIID, TFIIB, TFIIF (CPX-83), Pol II, TFIIE and TFIIH are successively assembled at the core promoter, allowing the PIC to initiate Pol II transcription. While TFIID is essential for transcription and its post-mitotic reinitiation, the loss of one or more subunits does not harm ongoing transcription during any given cell cycle. TFIID promoter binding appears to be regulated by histone modifications: Taf1 bromodomains (1382-1638 aa, IPR001487) bind the modified histone tails of acetylated H4K16, H4K5/K12 and H4K8/K16. Taf1 also appears to exhibit histone acetyltransferase activity towards histones H3 and H4. Taf3 and the PHD domains of other TFIID subunits bind modified histone tails carrying trimethylated H3K4 in combination with acetylated H3K9 and H3K14. Taf1 phosphorylates TP53 (P02340), leading to TP53 degradation and G1 cell cycle progression.

Properties: Variant of the canonical TFIID complex (CPX-932) containing TAF4B instead of TAF4. Thought to have the same function as the canonical complex. TFIID can be divided into three lobes, A, B and C which arrange around a central cavity. The conformation of lobe A relative to lobes B and C changes as TFIID binds to both, TFIIA (CPX-743) and the core promoter, enhancing its DNA-binding capacity. In the canonical (or unbound) state, TATA-box binding protein Tbp of lobe A binds the Taf1-Taf7 subcomplex of lobe C. Binding of TFIIA complex to TBP forms the rearranged (or promoter-bound) state, whereby lobe A is released from lobe C and binds proximal to lobe B and to the TATA-box. During this conformational change Tbp is released from binding to Taf1 but its B lobe binding partner(s) are as yet to be determined. Lobe C contains at least Taf1, Taf2, Taf6, Taf7 and Taf8. The winged helix domain of Taf1 forms a major interaction at the junction of the downstream promoter elements MTE and DPE and the aminopeptidase-like domain (APD) of Taf2 domain 3 interacts with the MTE. Taf6 forms a homodimer that, together with Taf8, binds Taf2 of lobe C to lobe B. A core complex, formed by histone-fold domain (HFD)-containing subunits from lobes B and C, links the Taf1-Taf2-Taf7 subcomplex of lobe C to lobe A. It contains at least the HFD-containing heterodimers Taf4-Taf12 (x2), Taf6-Taf9 (x2), Taf8-Taf10 and Taf11-Taf13 as well as two Taf5 subunits that appear to form the scaffold for the heterodimers. However, the HFD-containing heterodimers may be too far apart from each other to form histone-like tetramer and octamer structures. The core complex forms a clamp in which the remaining subunits assemble dynamically. Taf7 may get released from the PIC without loosing complex integrity and transcription initiation. MW >1 megaDa

Gene Ontology: nucleus (GO:0005634); protein serine/threonine kinase activity (GO:0004674); mRNA transcription from RNA polymerase II promoter (GO:0042789); positive regulation of transcription initiation from RNA polymerase II promoter (GO:0060261); RNA polymerase II transcriptional preinitiation complex assembly (GO:0051123); transcription factor TFIID complex (GO:0005669); RNA polymerase II regulatory region sequence-specific DNA binding (GO:0000977); histone acetyltransferase activity (GO:0004402); RNA polymerase II general transcription initiation factor activity (GO:0016251); histone reader activity (GO:0140566)